Interleukin-36 gamma (IL36G) receptor signaling via IL1RL2-IL1RAP (Human)
Organism: Homo sapiens
Type: Gene Ontology causal activity model
Created with GO AI HUB.
Gene products: IL1RAP, IL36G, IL36R, IRAK4, MAPK14, MYD88, RELA

Steps, upstream to downstream:
1. cytokine activity, enabled by IL36G [direct assay: PMID 14734551]
   input: IL36R [PMID 14734551]
   occurs in: extracellular region [PMID 14734551]
   part of: cytokine-mediated signaling pathway [PMID 14734551]
   directly positively regulates (+) step 2 (IL36R cytokine receptor activity) [direct assay: PMID 14734551]

2. cytokine receptor activity, enabled by IL36R [direct assay: PMID 14734551]
   input: IL1RAP [PMID 14734551]
   occurs in: plasma membrane [PMID 14734551]
   part of: cytokine-mediated signaling pathway [PMID 14734551]
   directly positively regulates (+) step 3 (IL1RAP coreceptor activity) [direct assay: PMID 14734551]

3. coreceptor activity, enabled by IL1RAP [direct assay: PMID 14734551]
   input: MYD88 [PMID 14734551]
   occurs in: plasma membrane [PMID 14734551]
   part of: cytokine-mediated signaling pathway [PMID 14734551]
   directly positively regulates (+) step 4 (MYD88 signaling adaptor activity) [curator inference: PMID 14734551]

4. signaling adaptor activity, enabled by MYD88 [curator inference: PMID 14734551]
   input: IRAK4 [PMID 14734551]
   occurs in: cytosol [PMID 14734551]
   part of: canonical NF-kappaB signal transduction (part of cytokine-mediated signaling pathway) [PMID 14734551]
   directly positively regulates (+) step 5 (IRAK4 protein serine/threonine kinase activity) [curator inference: PMID 14734551]

5. protein serine/threonine kinase activity, enabled by IRAK4 [curator inference: PMID 14734551]
   occurs in: cytosol [PMID 14734551]
   part of: canonical NF-kappaB signal transduction (part of cytokine-mediated signaling pathway) [PMID 14734551]
   indirectly positively regulates (+) step 7 (RELA DNA-binding transcription factor activity, RNA polymerase II-specific) [curator inference: PMID 14734551]; step 6 (MAPK14 MAP kinase activity) [curator inference: PMID 29644902]

6. MAP kinase activity, enabled by MAPK14 [direct assay: PMID 29644902]
   occurs in: cytosol [PMID 14734551]
   part of: cytokine-mediated signaling pathway [PMID 29644902]

7. DNA-binding transcription factor activity, RNA polymerase II-specific, enabled by RELA [curator inference: PMID 14734551]
   occurs in: nucleus [PMID 14734551]
   part of: positive regulation of cytokine production (part of cytokine-mediated signaling pathway) [PMID 14734551]